Reaction: 5-hydroxy-L-kynurenine (MNXM166598) + a 2-oxo acid = 4-(2-Amino-5-hydroxyphenyl)-2,4-dioxobutanoate (MNXM37178) + Amino acid (MNXM735845)
Not balanced or not checked.
Compounds:
- 5-hydroxy-L-kynurenine (MNXM166598; chebi:62624), C10H12N2O4, charge 0, SMILES NC1=CC=C(O)C=C1C(=O)C[C@H]([NH3+])C(=O)[O-]
- a 2-oxo acid (named as in the source reaction)
- 4-(2-Amino-5-hydroxyphenyl)-2,4-dioxobutanoate (MNXM37178; keggC:C05652), C10H9NO5, charge 0, SMILES NC1=C(C(=O)CC(=O)C(=O)O)C=C(O)C=C1
- Amino acid (MNXM735845; keggC:C00045), C2H4NO2*, charge 0, SMILES [*]C(N)C(=O)O

The same reaction in each source database:
- KEGG: 5-Hydroxykynurenine + 2-Oxo acid <=> 4-(2-Amino-5-hydroxyphenyl)-2,4-dioxobutanoate + Amino acid

Names: 5-hydroxykynurenine:2-oxoglutarate aminotransferase
EC numbers: 2.6.1.-
Source identifiers: KEGG R04913
MetaNetX MNXR152401
